Rao2014 - Fatty acid beta-oxidation (reduced model) (BioModels BIOMD0000000835) (part 3 of 3)

Organism: Rattus norvegicus
Publication: PMID 24885656
Annotated as: GO:0006635

This represents the reduced version of the "time course model" of Van Eunen et al (2013): Biochemical competition makes fatty-acid beta-oxidation vulnerable to substrate overload. The SBML was created from that of the original model and produces identical results when a time-course of 25 mins is run in COPASI
Publication: A model reduction method for biochemical reaction networks. | Rao S, van der Schaft A, van Eunen K, Bakker BM, Jayawardhana B. | BMC Syst Biol 2014; 8: 52 , 1/ 2014 , Volume 8 , pages: 52 , PubMed ID: 24885656 | 1Systems Biology Center for Energy Metabolism and Ageing, University of Groningen, ERIBA, Antonius Deusinglaan 1 9713 AV Groningen, Netherlands 2Johann Bernoulli Institute for Mathematics and Computer Science, University of Groningen, P.O. Box 407, 9700 AK Groningen, Netherlands 3Department of Pediatrics, Center for Liver, Digestive and Metabolic Diseases, University Medical Center Groningen, University of Groningen, Hanzeplein 1, 9713 GZ, Groningen, Netherlands 4Institute of Technology and Management, Nijenborgh 4, University of Groningen, 9747 AG Groningen, Netherlands | BACKGROUND: In this paper we propose a model reduction method for biochemical reaction networks governed by a variety of reversible and irreversible enzyme kinetic rate laws, including reversible Michaelis-Menten and Hill kinetics. The method proceeds by a stepwise reduction in the number of complexes, defined as the left and right-hand sides of the reactions in the network. It is based on the Kron reduction of the weighted Laplacian matrix, which describes the graph structure of the complexes and reactions in the network. It does not rely on prior knowledge of the dynamic behaviour of the network and hence can be automated, as we demonstrate. The reduced network has fewer complexes, reactions, variables and parameters as compared to the original network, and yet the behaviour of a preselected set of significant metabolites in the reduced network resembles that of the original network. Moreover the reduced network largely retains the structure and kinetics of the original model. RESULTS: We apply our method to a yeast glycolysis model and a rat liver fatty acid beta-oxidation model. When the number of state variables in the yeast model is reduced from 12 to 7, the difference between metabolite concentrations in the reduced and the full model, averaged over time and species, is only 8%. Likewise, when the number of state variables in the rat-liver beta-oxidation model is reduced from 42 to 29, the difference between the reduced model and the full model is 7.5%. CONCLUSIONS: The method has improved our understanding of the dynamics of the two networks. We found that, contrary to the general disposition, the first few metabolites which were deleted from the network during our stepwise reduction approach, are not those with the shortest convergence times. It shows that our reduction approach performs differently from other approaches that are based on time-scale separation. The method can be used to facilitate fitting of the parameters or to embed a detailed model of interest in a more coarse-grained yet realistic environment.

- function_4_vvlcadC14_1(C12AcylCoAMAT, C12EnoylCoAMAT, C14AcylCoAMAT, C14EnoylCoAMAT, C16AcylCoAMAT, C16EnoylCoAMAT, FADHMAT, FADtMAT, Keqvlcad, KmvlcadC12AcylCoAMAT, KmvlcadC12EnoylCoAMAT, KmvlcadC14AcylCoAMAT, KmvlcadC14EnoylCoAMAT, KmvlcadC16AcylCoAMAT, KmvlcadC16EnoylCoAMAT, KmvlcadFAD, KmvlcadFADH, VMAT, Vvlcad, sfvlcadC14) = VLCAD(sfvlcadC14, Vvlcad, KmvlcadC14AcylCoAMAT, KmvlcadC16AcylCoAMAT, KmvlcadC12AcylCoAMAT, KmvlcadFAD, KmvlcadC14EnoylCoAMAT, KmvlcadC16EnoylCoAMAT, KmvlcadC12EnoylCoAMAT, KmvlcadFADH, Keqvlcad, C14AcylCoAMAT, C16AcylCoAMAT, C12AcylCoAMAT, FADtMAT, C14EnoylCoAMAT, C16EnoylCoAMAT, C12EnoylCoAMAT, FADHMAT) / VMAT
- function_4_vlcadC16_1(C10AcylCoAMAT, C10EnoylCoAMAT, C12AcylCoAMAT, C12EnoylCoAMAT, C14AcylCoAMAT, C14EnoylCoAMAT, C16AcylCoAMAT, C16EnoylCoAMAT, C8AcylCoAMAT, C8EnoylCoAMAT, FADHMAT, FADtMAT, Keqlcad, KmlcadC10AcylCoAMAT, KmlcadC10EnoylCoAMAT, KmlcadC12AcylCoAMAT, KmlcadC12EnoylCoAMAT, KmlcadC14AcylCoAMAT, KmlcadC14EnoylCoAMAT, KmlcadC16AcylCoAMAT, KmlcadC16EnoylCoAMAT, KmlcadC8AcylCoAMAT, KmlcadC8EnoylCoAMAT, KmlcadFAD, KmlcadFADH, VMAT, Vlcad, sflcadC16) = LCAD(sflcadC16, Vlcad, KmlcadC16AcylCoAMAT, KmlcadC14AcylCoAMAT, KmlcadC12AcylCoAMAT, KmlcadC10AcylCoAMAT, KmlcadC8AcylCoAMAT, KmlcadFAD, KmlcadC16EnoylCoAMAT, KmlcadC14EnoylCoAMAT, KmlcadC12EnoylCoAMAT, KmlcadC10EnoylCoAMAT, KmlcadC8EnoylCoAMAT, KmlcadFADH, Keqlcad, C16AcylCoAMAT, C14AcylCoAMAT, C12AcylCoAMAT, C10AcylCoAMAT, C8AcylCoAMAT, FADtMAT, C16EnoylCoAMAT, C14EnoylCoAMAT, C12EnoylCoAMAT, C10EnoylCoAMAT, C8EnoylCoAMAT, FADHMAT) / VMAT
- function_4_vlcadC14_1(C10AcylCoAMAT, C10EnoylCoAMAT, C12AcylCoAMAT, C12EnoylCoAMAT, C14AcylCoAMAT, C14EnoylCoAMAT, C16AcylCoAMAT, C16EnoylCoAMAT, C8AcylCoAMAT, C8EnoylCoAMAT, FADHMAT, FADtMAT, Keqlcad, KmlcadC10AcylCoAMAT, KmlcadC10EnoylCoAMAT, KmlcadC12AcylCoAMAT, KmlcadC12EnoylCoAMAT, KmlcadC14AcylCoAMAT, KmlcadC14EnoylCoAMAT, KmlcadC16AcylCoAMAT, KmlcadC16EnoylCoAMAT, KmlcadC8AcylCoAMAT, KmlcadC8EnoylCoAMAT, KmlcadFAD, KmlcadFADH, VMAT, Vlcad, sflcadC14) = LCAD(sflcadC14, Vlcad, KmlcadC14AcylCoAMAT, KmlcadC16AcylCoAMAT, KmlcadC12AcylCoAMAT, KmlcadC10AcylCoAMAT, KmlcadC8AcylCoAMAT, KmlcadFAD, KmlcadC14EnoylCoAMAT, KmlcadC16EnoylCoAMAT, KmlcadC12EnoylCoAMAT, KmlcadC10EnoylCoAMAT, KmlcadC8EnoylCoAMAT, KmlcadFADH, Keqlcad, C14AcylCoAMAT, C16AcylCoAMAT, C12AcylCoAMAT, C10AcylCoAMAT, C8AcylCoAMAT, FADtMAT, C14EnoylCoAMAT, C16EnoylCoAMAT, C12EnoylCoAMAT, C10EnoylCoAMAT, C8EnoylCoAMAT, FADHMAT) / VMAT
- function_4_vvlcadC16_1(C12AcylCoAMAT, C12EnoylCoAMAT, C14AcylCoAMAT, C14EnoylCoAMAT, C16AcylCoAMAT, C16EnoylCoAMAT, FADHMAT, FADtMAT, Keqvlcad, KmvlcadC12AcylCoAMAT, KmvlcadC12EnoylCoAMAT, KmvlcadC14AcylCoAMAT, KmvlcadC14EnoylCoAMAT, KmvlcadC16AcylCoAMAT, KmvlcadC16EnoylCoAMAT, KmvlcadFAD, KmvlcadFADH, VMAT, Vvlcad, sfvlcadC16) = VLCAD(sfvlcadC16, Vvlcad, KmvlcadC16AcylCoAMAT, KmvlcadC14AcylCoAMAT, KmvlcadC12AcylCoAMAT, KmvlcadFAD, KmvlcadC16EnoylCoAMAT, KmvlcadC14EnoylCoAMAT, KmvlcadC12EnoylCoAMAT, KmvlcadFADH, Keqvlcad, C16AcylCoAMAT, C14AcylCoAMAT, C12AcylCoAMAT, FADtMAT, C16EnoylCoAMAT, C14EnoylCoAMAT, C12EnoylCoAMAT, FADHMAT) / VMAT
- function_4_vvlcadC12_1(C12AcylCoAMAT, C12EnoylCoAMAT, C14AcylCoAMAT, C14EnoylCoAMAT, C16AcylCoAMAT, C16EnoylCoAMAT, FADHMAT, FADtMAT, Keqvlcad, KmvlcadC12AcylCoAMAT, KmvlcadC12EnoylCoAMAT, KmvlcadC14AcylCoAMAT, KmvlcadC14EnoylCoAMAT, KmvlcadC16AcylCoAMAT, KmvlcadC16EnoylCoAMAT, KmvlcadFAD, KmvlcadFADH, VMAT, Vvlcad, sfvlcadC12) = VLCAD(sfvlcadC12, Vvlcad, KmvlcadC12AcylCoAMAT, KmvlcadC16AcylCoAMAT, KmvlcadC14AcylCoAMAT, KmvlcadFAD, KmvlcadC12EnoylCoAMAT, KmvlcadC16EnoylCoAMAT, KmvlcadC14EnoylCoAMAT, KmvlcadFADH, Keqvlcad, C12AcylCoAMAT, C16AcylCoAMAT, C14AcylCoAMAT, FADtMAT, C12EnoylCoAMAT, C16EnoylCoAMAT, C14EnoylCoAMAT, FADHMAT) / VMAT
- function_4_vlcadC10_1(C10AcylCoAMAT, C10EnoylCoAMAT, C12AcylCoAMAT, C12EnoylCoAMAT, C14AcylCoAMAT, C14EnoylCoAMAT, C16AcylCoAMAT, C16EnoylCoAMAT, C8AcylCoAMAT, C8EnoylCoAMAT, FADHMAT, FADtMAT, Keqlcad, KmlcadC10AcylCoAMAT, KmlcadC10EnoylCoAMAT, KmlcadC12AcylCoAMAT, KmlcadC12EnoylCoAMAT, KmlcadC14AcylCoAMAT, KmlcadC14EnoylCoAMAT, KmlcadC16AcylCoAMAT, KmlcadC16EnoylCoAMAT, KmlcadC8AcylCoAMAT, KmlcadC8EnoylCoAMAT, KmlcadFAD, KmlcadFADH, VMAT, Vlcad, sflcadC10) = LCAD(sflcadC10, Vlcad, KmlcadC10AcylCoAMAT, KmlcadC16AcylCoAMAT, KmlcadC14AcylCoAMAT, KmlcadC12AcylCoAMAT, KmlcadC8AcylCoAMAT, KmlcadFAD, KmlcadC10EnoylCoAMAT, KmlcadC16EnoylCoAMAT, KmlcadC14EnoylCoAMAT, KmlcadC12EnoylCoAMAT, KmlcadC8EnoylCoAMAT, KmlcadFADH, Keqlcad, C10AcylCoAMAT, C16AcylCoAMAT, C14AcylCoAMAT, C12AcylCoAMAT, C8AcylCoAMAT, FADtMAT, C10EnoylCoAMAT, C16EnoylCoAMAT, C14EnoylCoAMAT, C12EnoylCoAMAT, C8EnoylCoAMAT, FADHMAT) / VMAT
- function_4_vlcadC12_1(C10AcylCoAMAT, C10EnoylCoAMAT, C12AcylCoAMAT, C14AcylCoAMAT, C14EnoylCoAMAT, C16AcylCoAMAT, C16EnoylCoAMAT, C8AcylCoAMAT, C8EnoylCoAMAT, FADHMAT, FADtMAT, Keqlcad, KmlcadC10AcylCoAMAT, KmlcadC10EnoylCoAMAT, KmlcadC12AcylCoAMAT, KmlcadC12EnoylCoAMAT, KmlcadC14AcylCoAMAT, KmlcadC14EnoylCoAMAT, KmlcadC16AcylCoAMAT, KmlcadC16EnoylCoAMAT, KmlcadC8AcylCoAMAT, KmlcadC8EnoylCoAMAT, KmlcadFAD, KmlcadFADH, VMAT, Vlcad, sflcadC12) = LCAD(sflcadC12, Vlcad, KmlcadC12AcylCoAMAT, KmlcadC16AcylCoAMAT, KmlcadC14AcylCoAMAT, KmlcadC10AcylCoAMAT, KmlcadC8AcylCoAMAT, KmlcadFAD, KmlcadC12EnoylCoAMAT, KmlcadC16EnoylCoAMAT, KmlcadC14EnoylCoAMAT, KmlcadC10EnoylCoAMAT, KmlcadC8EnoylCoAMAT, KmlcadFADH, Keqlcad, C12AcylCoAMAT, C16AcylCoAMAT, C14AcylCoAMAT, C10AcylCoAMAT, C8AcylCoAMAT, FADtMAT, C14EnoylCoAMAT, C16EnoylCoAMAT, C14EnoylCoAMAT, C10EnoylCoAMAT, C8EnoylCoAMAT, FADHMAT) / VMAT
- function_4_vmcadC10_1(C10AcylCoAMAT, C10EnoylCoAMAT, C12AcylCoAMAT, C12EnoylCoAMAT, C4AcylCoAMAT, C4EnoylCoAMAT, C6AcylCoAMAT, C6EnoylCoAMAT, C8AcylCoAMAT, C8EnoylCoAMAT, FADHMAT, FADtMAT, Keqmcad, KmmcadC10AcylCoAMAT, KmmcadC10EnoylCoAMAT, KmmcadC12AcylCoAMAT, KmmcadC12EnoylCoAMAT, KmmcadC4AcylCoAMAT, KmmcadC4EnoylCoAMAT, KmmcadC6AcylCoAMAT, KmmcadC6EnoylCoAMAT, KmmcadC8AcylCoAMAT, KmmcadC8EnoylCoAMAT, KmmcadFAD, KmmcadFADH, VMAT, Vmcad, sfmcadC10) = MCAD(sfmcadC10, Vmcad, KmmcadC10AcylCoAMAT, KmmcadC12AcylCoAMAT, KmmcadC8AcylCoAMAT, KmmcadC6AcylCoAMAT, KmmcadC4AcylCoAMAT, KmmcadFAD, KmmcadC10EnoylCoAMAT, KmmcadC12EnoylCoAMAT, KmmcadC8EnoylCoAMAT, KmmcadC6EnoylCoAMAT, KmmcadC4EnoylCoAMAT, KmmcadFADH, Keqmcad, C10AcylCoAMAT, C12AcylCoAMAT, C8AcylCoAMAT, C6AcylCoAMAT, C4AcylCoAMAT, FADtMAT, C10EnoylCoAMAT, C12EnoylCoAMAT, C8EnoylCoAMAT, C6EnoylCoAMAT, C4EnoylCoAMAT, FADHMAT) / VMAT
- function_4_vmcadC12_1(C10AcylCoAMAT, C10EnoylCoAMAT, C12AcylCoAMAT, C12EnoylCoAMAT, C4AcylCoAMAT, C4EnoylCoAMAT, C6AcylCoAMAT, C6EnoylCoAMAT, C8AcylCoAMAT, C8EnoylCoAMAT, FADHMAT, FADtMAT, Keqmcad, KmmcadC10AcylCoAMAT, KmmcadC10EnoylCoAMAT, KmmcadC12AcylCoAMAT, KmmcadC12EnoylCoAMAT, KmmcadC4AcylCoAMAT, KmmcadC4EnoylCoAMAT, KmmcadC6AcylCoAMAT, KmmcadC6EnoylCoAMAT, KmmcadC8AcylCoAMAT, KmmcadC8EnoylCoAMAT, KmmcadFAD, KmmcadFADH, VMAT, Vmcad, sfmcadC12) = MCAD(sfmcadC12, Vmcad, KmmcadC12AcylCoAMAT, KmmcadC10AcylCoAMAT, KmmcadC8AcylCoAMAT, KmmcadC6AcylCoAMAT, KmmcadC4AcylCoAMAT, KmmcadFAD, KmmcadC12EnoylCoAMAT, KmmcadC10EnoylCoAMAT, KmmcadC8EnoylCoAMAT, KmmcadC6EnoylCoAMAT, KmmcadC4EnoylCoAMAT, KmmcadFADH, Keqmcad, C12AcylCoAMAT, C10AcylCoAMAT, C8AcylCoAMAT, C6AcylCoAMAT, C4AcylCoAMAT, FADtMAT, C12EnoylCoAMAT, C10EnoylCoAMAT, C8EnoylCoAMAT, C6EnoylCoAMAT, C4EnoylCoAMAT, FADHMAT) / VMAT
- function_4_vmcadC6_1(C10AcylCoAMAT, C10EnoylCoAMAT, C12AcylCoAMAT, C12EnoylCoAMAT, C4AcylCoAMAT, C4EnoylCoAMAT, C6AcylCoAMAT, C6EnoylCoAMAT, C8AcylCoAMAT, C8EnoylCoAMAT, FADHMAT, FADtMAT, Keqmcad, KmmcadC10AcylCoAMAT, KmmcadC10EnoylCoAMAT, KmmcadC12AcylCoAMAT, KmmcadC12EnoylCoAMAT, KmmcadC4AcylCoAMAT, KmmcadC4EnoylCoAMAT, KmmcadC6AcylCoAMAT, KmmcadC6EnoylCoAMAT, KmmcadC8AcylCoAMAT, KmmcadC8EnoylCoAMAT, KmmcadFAD, KmmcadFADH, VMAT, Vmcad, sfmcadC6) = MCAD(sfmcadC6, Vmcad, KmmcadC6AcylCoAMAT, KmmcadC12AcylCoAMAT, KmmcadC10AcylCoAMAT, KmmcadC8AcylCoAMAT, KmmcadC4AcylCoAMAT, KmmcadFAD, KmmcadC6EnoylCoAMAT, KmmcadC12EnoylCoAMAT, KmmcadC10EnoylCoAMAT, KmmcadC8EnoylCoAMAT, KmmcadC4EnoylCoAMAT, KmmcadFADH, Keqmcad, C6AcylCoAMAT, C12AcylCoAMAT, C10AcylCoAMAT, C8AcylCoAMAT, C4AcylCoAMAT, FADtMAT, C6EnoylCoAMAT, C12EnoylCoAMAT, C10EnoylCoAMAT, C8EnoylCoAMAT, C4EnoylCoAMAT, FADHMAT) / VMAT
- function_4_vmcadC8_1(C10AcylCoAMAT, C10EnoylCoAMAT, C12AcylCoAMAT, C12EnoylCoAMAT, C4AcylCoAMAT, C4EnoylCoAMAT, C6AcylCoAMAT, C6EnoylCoAMAT, C8AcylCoAMAT, C8EnoylCoAMAT, FADHMAT, FADtMAT, Keqmcad, KmmcadC10AcylCoAMAT, KmmcadC10EnoylCoAMAT, KmmcadC12AcylCoAMAT, KmmcadC12EnoylCoAMAT, KmmcadC4AcylCoAMAT, KmmcadC4EnoylCoAMAT, KmmcadC6AcylCoAMAT, KmmcadC6EnoylCoAMAT, KmmcadC8AcylCoAMAT, KmmcadC8EnoylCoAMAT, KmmcadFAD, KmmcadFADH, VMAT, Vmcad, sfmcadC8) = MCAD(sfmcadC8, Vmcad, KmmcadC8AcylCoAMAT, KmmcadC12AcylCoAMAT, KmmcadC10AcylCoAMAT, KmmcadC6AcylCoAMAT, KmmcadC4AcylCoAMAT, KmmcadFAD, KmmcadC8EnoylCoAMAT, KmmcadC12EnoylCoAMAT, KmmcadC10EnoylCoAMAT, KmmcadC6EnoylCoAMAT, KmmcadC4EnoylCoAMAT, KmmcadFADH, Keqmcad, C8AcylCoAMAT, C12AcylCoAMAT, C10AcylCoAMAT, C6AcylCoAMAT, C4AcylCoAMAT, FADtMAT, C8EnoylCoAMAT, C12EnoylCoAMAT, C10EnoylCoAMAT, C6EnoylCoAMAT, C4EnoylCoAMAT, FADHMAT) / VMAT
- function_4_vmtpC16_1(AcetylCoAMAT, C10AcylCoAMAT, C10EnoylCoAMAT, C12AcylCoAMAT, C12EnoylCoAMAT, C14AcylCoAMAT, C14EnoylCoAMAT, C16AcylCoAMAT, C16EnoylCoAMAT, C4AcetoacylCoAMAT, C6AcylCoAMAT, C8AcylCoAMAT, C8EnoylCoAMAT, CoAMAT, Keqmtp, KicrotC4AcetoacylCoA, KmmtpAcetylCoAMAT, KmmtpC10AcylCoAMAT, KmmtpC10EnoylCoAMAT, KmmtpC12AcylCoAMAT, KmmtpC12EnoylCoAMAT, KmmtpC14AcylCoAMAT, KmmtpC14EnoylCoAMAT, KmmtpC16AcylCoAMAT, KmmtpC16EnoylCoAMAT, KmmtpC6AcylCoAMAT, KmmtpC8AcylCoAMAT, KmmtpC8EnoylCoAMAT, KmmtpCoAMAT, KmmtpNADHMAT, KmmtpNADMAT, NADHMAT, NADtMAT, VMAT, Vmtp, sfmtpC16) = MTP(sfmtpC16, Vmtp, KmmtpC16EnoylCoAMAT, KmmtpC14EnoylCoAMAT, KmmtpC12EnoylCoAMAT, KmmtpC10EnoylCoAMAT, KmmtpC8EnoylCoAMAT, KmmtpNADMAT, KmmtpCoAMAT, KmmtpC14AcylCoAMAT, KmmtpC16AcylCoAMAT, KmmtpC12AcylCoAMAT, KmmtpC10AcylCoAMAT, KmmtpC8AcylCoAMAT, KmmtpC6AcylCoAMAT, KmmtpNADHMAT, KmmtpAcetylCoAMAT, KicrotC4AcetoacylCoA, Keqmtp, C16EnoylCoAMAT, C14EnoylCoAMAT, C12EnoylCoAMAT, C10EnoylCoAMAT, C8EnoylCoAMAT, NADtMAT, CoAMAT, C14AcylCoAMAT, C16AcylCoAMAT, C12AcylCoAMAT, C10AcylCoAMAT, C8AcylCoAMAT, C6AcylCoAMAT, NADHMAT, AcetylCoAMAT, C4AcetoacylCoAMAT) / VMAT
- function_4_vscadC4_1(C4AcylCoAMAT, C4EnoylCoAMAT, C6AcylCoAMAT, C6EnoylCoAMAT, FADHMAT, FADtMAT, Keqscad, KmscadC4AcylCoAMAT, KmscadC4EnoylCoAMAT, KmscadC6AcylCoAMAT, KmscadC6EnoylCoAMAT, KmscadFAD, KmscadFADH, VMAT, Vscad, sfscadC4) = SCAD(sfscadC4, Vscad, KmscadC4AcylCoAMAT, KmscadC6AcylCoAMAT, KmscadFAD, KmscadC4EnoylCoAMAT, KmscadC6EnoylCoAMAT, KmscadFADH, Keqscad, C4AcylCoAMAT, C6AcylCoAMAT, FADtMAT, C4EnoylCoAMAT, C6EnoylCoAMAT, FADHMAT) / VMAT
- function_4_vmckatC6_1(AcetylCoAMAT, C10AcylCoAMAT, C10KetoacylCoAMAT, C12AcylCoAMAT, C12KetoacylCoAMAT, C14AcylCoAMAT, C14KetoacylCoAMAT, C16AcylCoAMAT, C16KetoacylCoAMAT, C4AcetoacylCoAMAT, C4AcylCoAMAT, C6AcylCoAMAT, C6KetoacylCoAMAT, C8AcylCoAMAT, C8KetoacylCoAMAT, CoAMAT, Keqmckat, KmmckatAcetylCoAMAT, KmmckatC10AcylCoAMAT, KmmckatC10KetoacylCoAMAT, KmmckatC12AcylCoAMAT, KmmckatC12KetoacylCoAMAT, KmmckatC14AcylCoAMAT, KmmckatC14KetoacylCoAMAT, KmmckatC16AcylCoAMAT, KmmckatC16KetoacylCoAMAT, KmmckatC4AcetoacylCoAMAT, KmmckatC4AcylCoAMAT, KmmckatC6AcylCoAMAT, KmmckatC6KetoacylCoAMAT, KmmckatC8AcylCoAMAT, KmmckatC8KetoacylCoAMAT, KmmckatCoAMAT, VMAT, Vmckat, sfmckatC6) = MCKATA(sfmckatC6, Vmckat, KmmckatC6KetoacylCoAMAT, KmmckatC16KetoacylCoAMAT, KmmckatC14KetoacylCoAMAT, KmmckatC12KetoacylCoAMAT, KmmckatC10KetoacylCoAMAT, KmmckatC8KetoacylCoAMAT, KmmckatC4AcetoacylCoAMAT, KmmckatCoAMAT, KmmckatC4AcylCoAMAT, KmmckatC16AcylCoAMAT, KmmckatC14AcylCoAMAT, KmmckatC12AcylCoAMAT, KmmckatC10AcylCoAMAT, KmmckatC8AcylCoAMAT, KmmckatC6AcylCoAMAT, KmmckatAcetylCoAMAT, Keqmckat, C6KetoacylCoAMAT, C16KetoacylCoAMAT, C14KetoacylCoAMAT, C12KetoacylCoAMAT, C10KetoacylCoAMAT, C8KetoacylCoAMAT, C4AcetoacylCoAMAT, CoAMAT, C4AcylCoAMAT, C16AcylCoAMAT, C14AcylCoAMAT, C12AcylCoAMAT, C10AcylCoAMAT, C8AcylCoAMAT, C6AcylCoAMAT, AcetylCoAMAT) / VMAT
- function_4_vmckatC4_1(AcetylCoAMAT, C10AcylCoAMAT, C10KetoacylCoAMAT, C12AcylCoAMAT, C12KetoacylCoAMAT, C14AcylCoAMAT, C14KetoacylCoAMAT, C16AcylCoAMAT, C16KetoacylCoAMAT, C4AcetoacylCoAMAT, C4AcylCoAMAT, C6AcylCoAMAT, C6KetoacylCoAMAT, C8AcylCoAMAT, C8KetoacylCoAMAT, CoAMAT, Keqmckat, KmmckatAcetylCoAMAT, KmmckatC10AcylCoAMAT, KmmckatC10KetoacylCoAMAT, KmmckatC12AcylCoAMAT, KmmckatC12KetoacylCoAMAT, KmmckatC14AcylCoAMAT, KmmckatC14KetoacylCoAMAT, KmmckatC16AcylCoAMAT, KmmckatC16KetoacylCoAMAT, KmmckatC4AcetoacylCoAMAT, KmmckatC4AcylCoAMAT, KmmckatC6AcylCoAMAT, KmmckatC6KetoacylCoAMAT, KmmckatC8AcylCoAMAT, KmmckatC8KetoacylCoAMAT, KmmckatCoAMAT, VMAT, Vmckat, sfmckatC4) = MCKATB(sfmckatC4, Vmckat, KmmckatC4AcetoacylCoAMAT, KmmckatC16KetoacylCoAMAT, KmmckatC14KetoacylCoAMAT, KmmckatC12KetoacylCoAMAT, KmmckatC10KetoacylCoAMAT, KmmckatC8KetoacylCoAMAT, KmmckatC6KetoacylCoAMAT, KmmckatCoAMAT, KmmckatC4AcylCoAMAT, KmmckatC16AcylCoAMAT, KmmckatC14AcylCoAMAT, KmmckatC12AcylCoAMAT, KmmckatC10AcylCoAMAT, KmmckatC8AcylCoAMAT, KmmckatC6AcylCoAMAT, KmmckatAcetylCoAMAT, Keqmckat, C4AcetoacylCoAMAT, C16KetoacylCoAMAT, C14KetoacylCoAMAT, C12KetoacylCoAMAT, C10KetoacylCoAMAT, C8KetoacylCoAMAT, C6KetoacylCoAMAT, CoAMAT, C4AcylCoAMAT, C16AcylCoAMAT, C14AcylCoAMAT, C12AcylCoAMAT, C10AcylCoAMAT, C8AcylCoAMAT, C6AcylCoAMAT, AcetylCoAMAT) / VMAT
- function_4_vmtpC12_1(AcetylCoAMAT, C10AcylCoAMAT, C10EnoylCoAMAT, C12AcylCoAMAT, C12EnoylCoAMAT, C14AcylCoAMAT, C14EnoylCoAMAT, C16AcylCoAMAT, C16EnoylCoAMAT, C4AcetoacylCoAMAT, C6AcylCoAMAT, C8AcylCoAMAT, C8EnoylCoAMAT, CoAMAT, Keqmtp, KicrotC4AcetoacylCoA, KmmtpAcetylCoAMAT, KmmtpC10AcylCoAMAT, KmmtpC10EnoylCoAMAT, KmmtpC12AcylCoAMAT, KmmtpC12EnoylCoAMAT, KmmtpC14AcylCoAMAT, KmmtpC14EnoylCoAMAT, KmmtpC16AcylCoAMAT, KmmtpC16EnoylCoAMAT, KmmtpC6AcylCoAMAT, KmmtpC8AcylCoAMAT, KmmtpC8EnoylCoAMAT, KmmtpCoAMAT, KmmtpNADHMAT, KmmtpNADMAT, NADHMAT, NADtMAT, VMAT, Vmtp, sfmtpC12) = MTP(sfmtpC12, Vmtp, KmmtpC12EnoylCoAMAT, KmmtpC16EnoylCoAMAT, KmmtpC14EnoylCoAMAT, KmmtpC10EnoylCoAMAT, KmmtpC8EnoylCoAMAT, KmmtpNADMAT, KmmtpCoAMAT, KmmtpC10AcylCoAMAT, KmmtpC16AcylCoAMAT, KmmtpC14AcylCoAMAT, KmmtpC12AcylCoAMAT, KmmtpC8AcylCoAMAT, KmmtpC6AcylCoAMAT, KmmtpNADHMAT, KmmtpAcetylCoAMAT, KicrotC4AcetoacylCoA, Keqmtp, C12EnoylCoAMAT, C16EnoylCoAMAT, C14EnoylCoAMAT, C10EnoylCoAMAT, C8EnoylCoAMAT, NADtMAT, CoAMAT, C10AcylCoAMAT, C16AcylCoAMAT, C14AcylCoAMAT, C12AcylCoAMAT, C8AcylCoAMAT, C6AcylCoAMAT, NADHMAT, AcetylCoAMAT, C4AcetoacylCoAMAT) / VMAT
- function_4_vmtpC14_1(AcetylCoAMAT, C10AcylCoAMAT, C10EnoylCoAMAT, C12AcylCoAMAT, C12EnoylCoAMAT, C14AcylCoAMAT, C14EnoylCoAMAT, C16AcylCoAMAT, C16EnoylCoAMAT, C4AcetoacylCoAMAT, C6AcylCoAMAT, C8AcylCoAMAT, C8EnoylCoAMAT, CoAMAT, Keqmtp, KicrotC4AcetoacylCoA, KmmtpAcetylCoAMAT, KmmtpC10AcylCoAMAT, KmmtpC10EnoylCoAMAT, KmmtpC12AcylCoAMAT, KmmtpC12EnoylCoAMAT, KmmtpC14AcylCoAMAT, KmmtpC14EnoylCoAMAT, KmmtpC16AcylCoAMAT, KmmtpC16EnoylCoAMAT, KmmtpC6AcylCoAMAT, KmmtpC8AcylCoAMAT, KmmtpC8EnoylCoAMAT, KmmtpCoAMAT, KmmtpNADHMAT, KmmtpNADMAT, NADHMAT, NADtMAT, VMAT, Vmtp, sfmtpC14) = MTP(sfmtpC14, Vmtp, KmmtpC14EnoylCoAMAT, KmmtpC16EnoylCoAMAT, KmmtpC12EnoylCoAMAT, KmmtpC10EnoylCoAMAT, KmmtpC8EnoylCoAMAT, KmmtpNADMAT, KmmtpCoAMAT, KmmtpC12AcylCoAMAT, KmmtpC16AcylCoAMAT, KmmtpC14AcylCoAMAT, KmmtpC10AcylCoAMAT, KmmtpC8AcylCoAMAT, KmmtpC6AcylCoAMAT, KmmtpNADHMAT, KmmtpAcetylCoAMAT, KicrotC4AcetoacylCoA, Keqmtp, C14EnoylCoAMAT, C16EnoylCoAMAT, C12EnoylCoAMAT, C10EnoylCoAMAT, C8EnoylCoAMAT, NADtMAT, CoAMAT, C12AcylCoAMAT, C16AcylCoAMAT, C14AcylCoAMAT, C10AcylCoAMAT, C8AcylCoAMAT, C6AcylCoAMAT, NADHMAT, AcetylCoAMAT, C4AcetoacylCoAMAT) / VMAT
- function_4_vmtpC10_1(AcetylCoAMAT, C10AcylCoAMAT, C10EnoylCoAMAT, C12AcylCoAMAT, C12EnoylCoAMAT, C14AcylCoAMAT, C14EnoylCoAMAT, C16AcylCoAMAT, C16EnoylCoAMAT, C4AcetoacylCoAMAT, C6AcylCoAMAT, C8AcylCoAMAT, C8EnoylCoAMAT, CoAMAT, Keqmtp, KicrotC4AcetoacylCoA, KmmtpAcetylCoAMAT, KmmtpC10AcylCoAMAT, KmmtpC10EnoylCoAMAT, KmmtpC12AcylCoAMAT, KmmtpC12EnoylCoAMAT, KmmtpC14AcylCoAMAT, KmmtpC14EnoylCoAMAT, KmmtpC16AcylCoAMAT, KmmtpC16EnoylCoAMAT, KmmtpC6AcylCoAMAT, KmmtpC8AcylCoAMAT, KmmtpC8EnoylCoAMAT, KmmtpCoAMAT, KmmtpNADHMAT, KmmtpNADMAT, NADHMAT, NADtMAT, VMAT, Vmtp, sfmtpC10) = MTP(sfmtpC10, Vmtp, KmmtpC10EnoylCoAMAT, KmmtpC16EnoylCoAMAT, KmmtpC14EnoylCoAMAT, KmmtpC12EnoylCoAMAT, KmmtpC8EnoylCoAMAT, KmmtpNADMAT, KmmtpCoAMAT, KmmtpC8AcylCoAMAT, KmmtpC16AcylCoAMAT, KmmtpC14AcylCoAMAT, KmmtpC12AcylCoAMAT, KmmtpC10AcylCoAMAT, KmmtpC6AcylCoAMAT, KmmtpNADHMAT, KmmtpAcetylCoAMAT, KicrotC4AcetoacylCoA, Keqmtp, C10EnoylCoAMAT, C16EnoylCoAMAT, C14EnoylCoAMAT, C12EnoylCoAMAT, C8EnoylCoAMAT, NADtMAT, CoAMAT, C8AcylCoAMAT, C16AcylCoAMAT, C14AcylCoAMAT, C12AcylCoAMAT, C10AcylCoAMAT, C6AcylCoAMAT, NADHMAT, AcetylCoAMAT, C4AcetoacylCoAMAT) / VMAT
- CRMS(sfc, Vc, sfm, Vm, S1, P0, Kms1, Kmms1, Kmp0, P1, P3, Keqc, Keqm, Kmp1, P2, Kmp2, Kmp3, S2, Kms2, I1, Ki) = sfc * Vc * sfm * Vm * (S1 * P0 / (Kms1 * Kmms1 * Kmp0) - P1 * P3 / (Kms1 * Kmms1 * Kmp0 * Keqc * Keqm)) / (sfc * Vc * (1 + P1 / Kmp1 + P2 / Kmp2) * (1 + P0 / Kmp0 + P3 / Kmp3) / (Kms1 * Keqc) + sfm * Vm * P0 * (1 + S1 / Kms1 + S2 / Kms2 + I1 / Ki) / (Kmms1 * Kmp0))
- function_4_vmtpC8_1(AcetylCoAMAT, C10AcylCoAMAT, C10EnoylCoAMAT, C12AcylCoAMAT, C12EnoylCoAMAT, C14AcylCoAMAT, C14EnoylCoAMAT, C16AcylCoAMAT, C16EnoylCoAMAT, C4AcetoacylCoAMAT, C6AcylCoAMAT, C8AcylCoAMAT, C8EnoylCoAMAT, CoAMAT, Keqmtp, KicrotC4AcetoacylCoA, KmmtpAcetylCoAMAT, KmmtpC10AcylCoAMAT, KmmtpC10EnoylCoAMAT, KmmtpC12AcylCoAMAT, KmmtpC12EnoylCoAMAT, KmmtpC14AcylCoAMAT, KmmtpC14EnoylCoAMAT, KmmtpC16AcylCoAMAT, KmmtpC16EnoylCoAMAT, KmmtpC6AcylCoAMAT, KmmtpC8AcylCoAMAT, KmmtpC8EnoylCoAMAT, KmmtpCoAMAT, KmmtpNADHMAT, KmmtpNADMAT, NADHMAT, NADtMAT, VMAT, Vmtp, sfmtpC8) = MTP(sfmtpC8, Vmtp, KmmtpC8EnoylCoAMAT, KmmtpC16EnoylCoAMAT, KmmtpC14EnoylCoAMAT, KmmtpC12EnoylCoAMAT, KmmtpC10EnoylCoAMAT, KmmtpNADMAT, KmmtpCoAMAT, KmmtpC6AcylCoAMAT, KmmtpC16AcylCoAMAT, KmmtpC14AcylCoAMAT, KmmtpC12AcylCoAMAT, KmmtpC10AcylCoAMAT, KmmtpC8AcylCoAMAT, KmmtpNADHMAT, KmmtpAcetylCoAMAT, KicrotC4AcetoacylCoA, Keqmtp, C8EnoylCoAMAT, C16EnoylCoAMAT, C14EnoylCoAMAT, C12EnoylCoAMAT, C10EnoylCoAMAT, NADtMAT, CoAMAT, C6AcylCoAMAT, C16AcylCoAMAT, C14AcylCoAMAT, C12AcylCoAMAT, C10AcylCoAMAT, C8AcylCoAMAT, NADHMAT, AcetylCoAMAT, C4AcetoacylCoAMAT) / VMAT
- function_4_vacesink_1(AcetylCoAMAT, K1acesink, Ksacesink, VMAT) = RES(Ksacesink, AcetylCoAMAT, K1acesink) / VMAT
- CRMS_C6_1(C4AcetoacylCoAMAT, C4EnoylCoAMAT, C6EnoylCoAMAT, C6KetoacylCoAMAT, Keqcrot, Keqmschad, KicrotC4AcetoacylCoA, KmcrotC4EnoylCoAMAT, KmcrotC6EnoylCoAMAT, KmmschadC4AcetoacylCoAMAT, KmmschadC6HydroxyacylCoAMAT, KmmschadC6KetoacylCoAMAT, KmmschadNADHMAT, KmmschadNADMAT, NADHMAT, VMAT, Vcrot, Vmschad, sfcrotC6, sfmschadC6, species_1) = CRMS(sfcrotC6, Vcrot, sfmschadC6, Vmschad, C6EnoylCoAMAT, species_1, KmcrotC6EnoylCoAMAT, KmmschadC6HydroxyacylCoAMAT, KmmschadNADMAT, C6KetoacylCoAMAT, NADHMAT, Keqcrot, Keqmschad, KmmschadC6KetoacylCoAMAT, C4AcetoacylCoAMAT, KmmschadC4AcetoacylCoAMAT, KmmschadNADHMAT, C4EnoylCoAMAT, KmcrotC4EnoylCoAMAT, C4AcetoacylCoAMAT, KicrotC4AcetoacylCoA) / VMAT
- CRMS_C4_1(C4AcetoacylCoAMAT, C4EnoylCoAMAT, C6EnoylCoAMAT, C6KetoacylCoAMAT, Keqcrot, Keqmschad, KicrotC4AcetoacylCoA, KmcrotC4EnoylCoAMAT, KmcrotC6EnoylCoAMAT, KmmschadC4AcetoacylCoAMAT, KmmschadC4HydroxyacylCoAMAT, KmmschadC6KetoacylCoAMAT, KmmschadNADHMAT, KmmschadNADMAT, NADHMAT, VMAT, Vcrot, Vmschad, sfcrotC4, sfmschadC4, species_1) = CRMS(sfcrotC4, Vcrot, sfmschadC4, Vmschad, C4EnoylCoAMAT, species_1, KmcrotC4EnoylCoAMAT, KmmschadC4HydroxyacylCoAMAT, KmmschadNADMAT, C4AcetoacylCoAMAT, NADHMAT, Keqcrot, Keqmschad, KmmschadC4AcetoacylCoAMAT, C6KetoacylCoAMAT, KmmschadC6KetoacylCoAMAT, KmmschadNADHMAT, C6EnoylCoAMAT, KmcrotC6EnoylCoAMAT, C4AcetoacylCoAMAT, KicrotC4AcetoacylCoA) / VMAT
- function_4_vcpt2C12_1(C10AcylCarMAT, C10AcylCoAMAT, C12AcylCarMAT, C12AcylCoAMAT, C14AcylCarMAT, C14AcylCoAMAT, C16AcylCarMAT, C16AcylCoAMAT, C4AcylCarMAT, C4AcylCoAMAT, C6AcylCarMAT, C6AcylCoAMAT, C8AcylCarMAT, C8AcylCoAMAT, CarMAT, CoAMAT, Keqcpt2, Kmcpt2C10AcylCarMAT, Kmcpt2C10AcylCoAMAT, Kmcpt2C12AcylCarMAT, Kmcpt2C12AcylCoAMAT, Kmcpt2C14AcylCarMAT, Kmcpt2C14AcylCoAMAT, Kmcpt2C16AcylCarMAT, Kmcpt2C16AcylCoAMAT, Kmcpt2C4AcylCarMAT, Kmcpt2C4AcylCoAMAT, Kmcpt2C6AcylCarMAT, Kmcpt2C6AcylCoAMAT, Kmcpt2C8AcylCarMAT, Kmcpt2C8AcylCoAMAT, Kmcpt2CarMAT, Kmcpt2CoAMAT, VMAT, Vcpt2, sfcpt2C12) = CPT2(sfcpt2C12, Vcpt2, Kmcpt2C12AcylCarMAT, Kmcpt2C16AcylCarMAT, Kmcpt2C14AcylCarMAT, Kmcpt2C10AcylCarMAT, Kmcpt2C8AcylCarMAT, Kmcpt2C6AcylCarMAT, Kmcpt2C4AcylCarMAT, Kmcpt2CoAMAT, Kmcpt2C12AcylCoAMAT, Kmcpt2C16AcylCoAMAT, Kmcpt2C14AcylCoAMAT, Kmcpt2C10AcylCoAMAT, Kmcpt2C8AcylCoAMAT, Kmcpt2C6AcylCoAMAT, Kmcpt2C4AcylCoAMAT, Kmcpt2CarMAT, Keqcpt2, C12AcylCarMAT, C16AcylCarMAT, C14AcylCarMAT, C10AcylCarMAT, C8AcylCarMAT, C6AcylCarMAT, C4AcylCarMAT, CoAMAT, C12AcylCoAMAT, C16AcylCoAMAT, C14AcylCoAMAT, C10AcylCoAMAT, C8AcylCoAMAT, C6AcylCoAMAT, C4AcylCoAMAT, CarMAT) / VMAT

Parameters
Vfcact = 0.42; Vrcact = 0.42; KmcactCarMAT = 130; KmcactCarCYT = 130; KicactCarCYT = 200; Keqcact = 1; Vcpt2 = 0.391; Kmcpt2C16AcylCarMAT = 51; Kmcpt2C14AcylCarMAT = 51; Kmcpt2C12AcylCarMAT = 51; Kmcpt2C10AcylCarMAT = 51; Kmcpt2C8AcylCarMAT = 51
Kmcpt2C6AcylCarMAT = 51; Kmcpt2C4AcylCarMAT = 51; Kmcpt2CoAMAT = 30; Kmcpt2C16AcylCoAMAT = 38; Kmcpt2C14AcylCoAMAT = 38; Kmcpt2C12AcylCoAMAT = 38; Kmcpt2C10AcylCoAMAT = 38; Kmcpt2C8AcylCoAMAT = 38; Kmcpt2C6AcylCoAMAT = 1000; Kmcpt2C4AcylCoAMAT = 1e+06; Kmcpt2CarMAT = 350; Keqcpt2 = 2.22
Vvlcad = 0.008; KmvlcadC16AcylCoAMAT = 6.5; KmvlcadC14AcylCoAMAT = 4; KmvlcadC12AcylCoAMAT = 2.7; KmvlcadFAD = 0.12; KmvlcadC16EnoylCoAMAT = 1.08; KmvlcadC14EnoylCoAMAT = 1.08; KmvlcadC12EnoylCoAMAT = 1.08; KmvlcadFADH = 24.2; Keqvlcad = 6; Vlcad = 0.01; KmlcadC16AcylCoAMAT = 2.5
KmlcadC14AcylCoAMAT = 7.4; KmlcadC12AcylCoAMAT = 9; KmlcadC10AcylCoAMAT = 24.3; KmlcadC8AcylCoAMAT = 123; KmlcadFAD = 0.12; KmlcadC16EnoylCoAMAT = 1.08; KmlcadC14EnoylCoAMAT = 1.08; KmlcadC12EnoylCoAMAT = 1.08; KmlcadC10EnoylCoAMAT = 1.08; KmlcadC8EnoylCoAMAT = 1.08; KmlcadFADH = 24.2; Keqlcad = 6
Vmcad = 0.081; KmmcadC12AcylCoAMAT = 5.7; KmmcadC10AcylCoAMAT = 5.4; KmmcadC8AcylCoAMAT = 4; KmmcadC6AcylCoAMAT = 9.4; KmmcadC4AcylCoAMAT = 135; KmmcadFAD = 0.12; KmmcadC12EnoylCoAMAT = 1.08; KmmcadC10EnoylCoAMAT = 1.08; KmmcadC8EnoylCoAMAT = 1.08; KmmcadC6EnoylCoAMAT = 1.08; KmmcadC4EnoylCoAMAT = 1.08
KmmcadFADH = 24.2; Keqmcad = 6; Vscad = 0.081; KmscadC6AcylCoAMAT = 285; KmscadC4AcylCoAMAT = 10.7; KmscadFAD = 0.12; KmscadC6EnoylCoAMAT = 1.08; KmscadC4EnoylCoAMAT = 1.08; KmscadFADH = 24.2; Keqscad = 6; Vcrot = 3.6; KmcrotC16EnoylCoAMAT = 150
KmcrotC14EnoylCoAMAT = 100; KmcrotC12EnoylCoAMAT = 25; KmcrotC10EnoylCoAMAT = 25; KmcrotC8EnoylCoAMAT = 25; KmcrotC6EnoylCoAMAT = 25; KmcrotC4EnoylCoAMAT = 40; KmcrotC16HydroxyacylCoAMAT = 45; KmcrotC14HydroxyacylCoAMAT = 45; KmcrotC12HydroxyacylCoAMAT = 45; KmcrotC10HydroxyacylCoAMAT = 45; KmcrotC8HydroxyacylCoAMAT = 45; KmcrotC6HydroxyacylCoAMAT = 45
KmcrotC4HydroxyacylCoAMAT = 45; KicrotC4AcetoacylCoA = 1.6; Keqcrot = 3.13; Vmschad = 1; KmmschadC16HydroxyacylCoAMAT = 1.5; KmmschadC14HydroxyacylCoAMAT = 1.8; KmmschadC12HydroxyacylCoAMAT = 3.7; KmmschadC10HydroxyacylCoAMAT = 8.8; KmmschadC8HydroxyacylCoAMAT = 16.3; KmmschadC6HydroxyacylCoAMAT = 28.6; KmmschadC4HydroxyacylCoAMAT = 69.9; KmmschadNADMAT = 58.5
KmmschadC16KetoacylCoAMAT = 1.4; KmmschadC14KetoacylCoAMAT = 1.4; KmmschadC12KetoacylCoAMAT = 1.6; KmmschadC10KetoacylCoAMAT = 2.3; KmmschadC8KetoacylCoAMAT = 4.1; KmmschadC6KetoacylCoAMAT = 5.8; KmmschadC4AcetoacylCoAMAT = 16.9; KmmschadNADHMAT = 5.4; Keqmschad = 0.000217; Vmckat = 0.377; KmmckatC16KetoacylCoAMAT = 1.1; KmmckatC14KetoacylCoAMAT = 1.2
KmmckatC12KetoacylCoAMAT = 1.3; KmmckatC10KetoacylCoAMAT = 2.1; KmmckatC8KetoacylCoAMAT = 3.2; KmmckatC6KetoacylCoAMAT = 6.7; KmmckatC4AcetoacylCoAMAT = 12.4; KmmckatCoAMAT = 26.6; KmmckatC14AcylCoAMAT = 13.83; KmmckatC16AcylCoAMAT = 13.83; KmmckatC12AcylCoAMAT = 13.83; KmmckatC10AcylCoAMAT = 13.83; KmmckatC8AcylCoAMAT = 13.83; KmmckatC6AcylCoAMAT = 13.83
KmmckatC4AcylCoAMAT = 13.83; KmmckatAcetylCoAMAT = 30; Keqmckat = 1051; Vmtp = 2.84; KmmtpC16EnoylCoAMAT = 25; KmmtpC14EnoylCoAMAT = 25; KmmtpC12EnoylCoAMAT = 25; KmmtpC10EnoylCoAMAT = 25; KmmtpC8EnoylCoAMAT = 25; KmmtpNADMAT = 60; KmmtpCoAMAT = 30; KmmtpC14AcylCoAMAT = 13.83
KmmtpC16AcylCoAMAT = 13.83; KmmtpC12AcylCoAMAT = 13.83; KmmtpC10AcylCoAMAT = 13.83; KmmtpC8AcylCoAMAT = 13.83; KmmtpC6AcylCoAMAT = 13.83; KmmtpNADHMAT = 50; KmmtpAcetylCoAMAT = 30; Keqmtp = 0.71